Ortholog: L-arabinitol 4-dehydrogenase
KEGG ortholog K25880
Symbol: LADA
EC: 1.1.1.12

Reactions catalysed:
  L-Arabitol + NAD+ <=> L-Xylulose + NADH + H+ (R01903)

Pathways:
  Pentose and glucuronate interconversions (map00040)
  Metabolic pathways (map01100)

Functional classification:
  Enzymes > 1. Oxidoreductases > 1.1  Acting on the CH-OH group of donors > 1.1.1  With NAD+ or NADP+ as acceptor > 1.1.1.12  L-arabinitol 4-dehydrogenase

Cross-references:
  COG: COG1063
  GO: 0050019

References:
  de Groot MJ et al. Metabolic control analysis of Aspergillus niger L-arabinose catabolism. Biotechnol Prog 21:1610-6 (2005) doi:10.1021/bp050189o
  Sullivan R and Zhao H. Cloning, characterization, and mutational analysis of a highly active and stable L-arabinitol 4-dehydrogenase from Neurospora crassa. Appl Microbiol Biotechnol 77:845-52 (2007) doi:10.1007/s00253-007-1225-0
